MNXR200718: reaction in the MetaNetX namespace

Reaction: H(+) (MNXM1) [side 1] + ADP (MNXM40333) [side 1] + iron(III)-[(2,3-dihydroxybenzoylserine)2] complex (MNXM819174) [side 1] + phosphate (MNXM9) [side 1] = ATP (MNXM3) [side 1] + iron(III)-[(2,3-dihydroxybenzoylserine)2] complex (MNXM819174) [side 2] + H2O (WATER) [side 1]
Mass and charge balanced. Transport between compartments.
Compounds:
- H(+) (MNXM1; mnx:PROTON), H, charge 1, SMILES [H+]
- ADP (MNXM40333; chebi:456216), C10H12N5O10P2, charge -3, SMILES NC1=NC=NC2=C1N=CN2[C@@H]1O[C@H](COP(=O)([O-])OP(=O)([O-])[O-])[C@@H](O)[C@H]1O
- iron(III)-[(2,3-dihydroxybenzoylserine)2] complex (MNXM819174; metacycM:CPD-21612), C20H15FeN2O11, charge -2, SMILES O=C1N[C@@H](CO)C(=O)OC[C@H](C(=O)[O-])NC(=O)C2=C3O[Fe-]4(OC5=CC=CC1=C5O4)OC3=CC=C2
- phosphate (MNXM9; chebi:43474), HO4P, charge -2, SMILES [H]OP(=O)([O-])[O-]
- ATP (MNXM3; chebi:30616), C10H12N5O13P3, charge -4, SMILES NC1=NC=NC2=C1N=CN2[C@@H]1O[C@H](COP(=O)([O-])OP(=O)([O-])OP(=O)([O-])[O-])[C@@H](O)[C@H]1O
- H2O (WATER; mnx:WATER), H2O, charge 0, SMILES [H]O[H]

The same reaction in each source database:
- MetaCyc TRANS-RXN-507: iron(III)-[(2,3-dihydroxybenzoylserine)2] complex [outside] + ATP [inside] + H2O [inside] => iron(III)-[(2,3-dihydroxybenzoylserine)2] complex [inside] + ADP [inside] + phosphate [inside] + H+ [inside]
